A KEGG ortholog group

Functional classification:
- KEGG Orthology (KO) > Brite Hierarchies > Protein families: genetic information processing > Messenger RNA biogenesis
- KEGG Orthology (KO) > Brite Hierarchies > RNA family > Non-coding RNAs
- Messenger RNA biogenesis > Prokaryotic type > Bacterial mRNA degradation factors > Other RNA degradation factors > Bacterial Small RNA Regulators
- Non-coding RNAs > Other RNA > Unclassified

The ortholog described above: small regulatory RNA ChiX
KEGG ortholog K18503
Symbol: chiX, sroB

Genes in model organisms:
- Escherichia coli K-12 MG1655: chiX

References:
- Mandin P and Gottesman S. A genetic approach for finding small RNAs regulators of genes of interest identifies RybC as regulating the DpiA/DpiB two-component system. Mol Microbiol 72:551-65 (2009) doi:10.1111/j.1365-2958.2009.06665.x
